# Bethanechol Drug Metabolism Action Pathway (PW145117)

Organism: Homo sapiens
Category: Drug Action

## Compounds and other labels in the diagram
Bethanechol